Pathway: hydrogen sulfide biosynthesis
Organism: Thermodesulfovibrio yellowstonii (strain ATCC 51303 / DSM 11347 / YP87)

Class: Sulfur metabolism

Sub-pathway: sulfite from sulfate
Step 2 of 3: Adenylyl-sulfate kinase, gene cysC (THEYE_A0476), UniProt B5YJA6, EC 2.7.1.25
  adenosine 5'-phosphosulfate + ATP = 3'-phosphoadenylyl sulfate + ADP + H(+) [RHEA:24152]
  Evidence for the pathway: by sequence model
